Organism: Escherichia coli K-12
Assembly: Heteropentamer

Components:
- alsC (D-allose transport system permease protein AlsC, UniProt P32720), 2 copies
- alsA (D-allose import ATP-binding protein AlsA, UniProt P32721), 2 copies
- alsB (D-allose-binding periplasmic protein, UniProt P39265), 1 copy

Ligands: D-allose (CHEBI:17393); D-ribose (CHEBI:16988)
EC: 7.5.2.8
Rhea reactions: RHEA:29799
Evidence: biological system reconstruction evidence based on inference from background scientific knowledge used in manual assertion (ECO:0005547)
References: PMID 18634750, PMID 9401019

Complex: D-allose ABC transporter complex
Complex Portal accession: CPX-4320
Also called: AlsBAC complex

High affinity D-allose binding transporter, also capable of the low-affinity transport of D-ribose. Member of the ATP-binding cassette (ABC) superfamily of transporters, prokaryote-type (PK-type) subfamily.

Properties: ATP-binding cassette (ABC) transporters are integral membrane proteins that actively transport molecules across the lipid membrane against a concentration gradient, using the energy derived from the hydrolysis of ATP. ABC transporters are composed of two transmembrane domains (TMDs) which are the integral membrane proteins and two nucleotide binding domain (NBDs) proteins associated with the TMDs on one side of the membrane. The TMDs form the transport channel and consist of several membrane-spanning alpha-helices. The NBDs bind and hydrolyse ATP. ATP binding induces conformational changes in the NBDs, forcing them into closer contact and forming the characteristic nucleotide sandwich dimer. This then causes a conformational change in the TMDs which results in the opening of the transport channel. The PK-type ABC transporters are importers that require additional periplasmic binding proteins to recruit substrates from the extracellular space and deliver them to the core transporter. Typically each component in PK-type ABC transporters is a separate protein, arising from an individual gene in an operon coding for the complete transporter.

Gene Ontology: ATP binding (GO:0005524); D-allose-importing ATPase activity (GO:0015615); D-ribose-importing ATPase activity (GO:0015611); D-ribose transmembrane transport (GO:0015752); allose transmembrane transport (GO:0015754); ATP-binding cassette (ABC) transporter complex, substrate-binding subunit-containing (GO:0055052); membrane (GO:0016020)